MNXR204795: reaction in the MetaNetX namespace

Reaction: 3-hydroxyisovaleryl-CoA + (S)-carnitine = 3-hydroxyisovalerylcarnitine + CoA
Mass and charge balanced.

The same reaction in each source database:
- VMH FAOXC5OHc: L-Carnitine + 3-hydroxyisovalerylcoa => Coenzyme A + 3-hydroxy-isovaleryl carnitine
